One subsystem of iECSE_1348, a genome-scale metabolic model of Escherichia coli SE11: 15 reactions and 10 genes.

- 2 Undecaprenyl-diphospho-N-acetylmuramoyl-(N-acetylglucosamine)-L-ala-D-glu-meso-2,6-diaminopimeloyl-D-ala-D-ala [cytosol] → 2 H+ [cytosol] + Two linked disacharide pentapeptide murein units (uncrosslinked, middle of chain) [periplasm] + 2 Undecaprenyl diphosphate [cytosol]. Murein polymerizing transglycosylase, encoded by (ECSE_3657 and ECSE_1132) or (ECSE_0149 and ECSE_1132) or (ECSE_1132 and ECSE_2805).
- Two linked disacharide pentapeptide murein units (uncrosslinked, middle of chain) → D-Alanine + Two disacharide linked murein units, pentapeptide crosslinked tetrapeptide (A2pm->D-ala) (middle of chain) in the periplasm. Murein crosslinking transpeptidase 1A:(A2pm->D-ala) (periplasm), encoded by ECSE_0086 or ECSE_0703 or ECSE_0149 or ECSE_3657.
- H2O + Two disacharide linked murein units, pentapeptide crosslinked tetrapeptide (A2pm->D-ala) (middle of chain) → D-Alanine + Two disacharide linked murein units, tetrapeptide corsslinked tetrapeptide (A2pm->D-ala) (middle of chain) in the periplasm. Murein D,D-carboxypeptidase (murein5px4p) (periplasm) (EC 3.4.16.4), encoded by ECSE_0699 or ECSE_3466 or ECSE_0897 or ECSE_2283.
- H2O + Two disacharide linked murein units, pentapeptide crosslinked tetrapeptide (A2pm->D-ala) (middle of chain) → D-Alanyl-D-alanine + Two disacharide linked murein units, tripeptide crosslinked tetrapeptide (A2pm->D-ala) (middle of chain) in the periplasm. Murein L,D-carboxypeptidase (murein5px4p) (periplasm) (EC 3.4.17.13), no gene assigned.
- Two linked disacharide pentapeptide murein units (uncrosslinked, middle of chain) → D-Alanyl-D-alanine + Two disacharide linked murein units, pentapeptide corsslinked tripeptide (A2pm->A2pm) (middle of chain) in the periplasm. Murein crosslinking transpeptidase 1B:(A2pm->A2pm) (periplasm), encoded by ECSE_0149 or ECSE_3657.
- H2O + Two disacharide linked murein units, pentapeptide corsslinked tripeptide (A2pm->A2pm) (middle of chain) → D-Alanyl-D-alanine + Two disacharide linked murein units, tripeptide crosslinked tripeptide (A2pm->A2pm) (middle of chain) in the periplasm. Murein L,D-carboxypeptidase (murein5px3p) (periplasm) (EC 3.4.17.13), no gene assigned.
- H2O + Two linked disacharide pentapeptide murein units (uncrosslinked, middle of chain) → D-Alanine + Two linked disacharide pentapeptide and tetrapeptide murein units (uncrosslinked, middle of chain) in the periplasm. Murein D,D-carboxypeptidase (murein5p5p) (periplasm) (EC 3.4.16.4), encoded by ECSE_0699 or ECSE_3466 or ECSE_0897 or ECSE_2283.
- H2O + Two linked disacharide pentapeptide and tetrapeptide murein units (uncrosslinked, middle of chain) → D-Alanine + Two linked disacharide tetrapeptide murein units (uncrosslinked, middle of chain) in the periplasm. Murein D,D-carboxypeptidase (murein5p4p) (periplasm) (EC 3.4.16.4), encoded by ECSE_0699 or ECSE_3466 or ECSE_0897 or ECSE_2283.
- H2O + Two linked disacharide tetrapeptide murein units (uncrosslinked, middle of chain) → D-Alanine + Two linked disacharide tetrapeptide and tripeptide murein units (uncrosslinked, middle of chain) in the periplasm. Murein L,D-carboxypeptidase (murein4p4p) (periplasm) (EC 3.4.17.13), no gene assigned.
- H2O + Two linked disacharide tetrapeptide and tripeptide murein units (uncrosslinked, middle of chain) → D-Alanine + Two linked disacharide tripeptide murein units (uncrosslinked, middle of chain) in the periplasm. Murein L,D-carboxypeptidase (murein4p3p) (periplasm) (EC 3.4.17.13), no gene assigned.
- H2O + Two linked disacharide pentapeptide murein units (uncrosslinked, middle of chain) → D-Alanyl-D-alanine + Two linked disacharide pentapeptide and tripeptide murein units (uncrosslinked, middle of chain) in the periplasm. Murein L,D-carboxypeptidase (murein5p5p) (periplasm) (EC 3.4.17.13), no gene assigned.
- H2O + Two linked disacharide pentapeptide and tripeptide murein units (uncrosslinked, middle of chain) → D-Alanine + Two linked disacharide tetrapeptide and tripeptide murein units (uncrosslinked, middle of chain) in the periplasm. Murein D,D-carboxypeptidase (murein5p3p) (periplasm) (EC 3.4.16.4), encoded by ECSE_0699 or ECSE_3466 or ECSE_0897 or ECSE_2283.
- Two linked disacharide pentapeptide murein units (uncrosslinked, middle of chain) [periplasm] + Undecaprenyl-diphospho-N-acetylmuramoyl-(N-acetylglucosamine)-L-ala-D-glu-meso-2,6-diaminopimeloyl-D-ala-D-ala [cytosol] → H+ [cytosol] + Three linked disacharide pentapeptide murein units (uncrosslinked, middle of chain) [periplasm] + Undecaprenyl diphosphate [cytosol]. Murein polymerizing transglycosylase 2 (three linked units), encoded by (ECSE_3657 and ECSE_1132) or (ECSE_0149 and ECSE_1132) or (ECSE_1132 and ECSE_2805).
- Three linked disacharide pentapeptide murein units (uncrosslinked, middle of chain) → 2 D-Alanine + Three disacharide linked murein units (pentapeptide crosslinked tetrapeptide (A2pm->D-ala) tetrapeptide corsslinked tetrapeptide (A2pm->D-ala)) (middle of chain) in the periplasm. Murein crosslinking transpeptidase 1A:(A2pm->D-ala) (periplasm), encoded by ECSE_0086 or ECSE_0703 or ECSE_3657 or ECSE_0149.
- H2O + Three disacharide linked murein units (pentapeptide crosslinked tetrapeptide (A2pm->D-ala) tetrapeptide corsslinked tetrapeptide (A2pm->D-ala)) (middle of chain) → D-Alanine + Three disacharide linked murein units (tetrapeptide crosslinked tetrapeptide (A2pm->D-ala) & tetrapeptide corsslinked tetrapeptide (A2pm->D-ala)) (middle of chain) in the periplasm. Murein D,D-carboxypeptidase (murein5px4px4p) (periplasm) (EC 3.4.16.4), encoded by ECSE_0699 or ECSE_3466 or ECSE_0897 or ECSE_2283.

Subsystem: Murein Biosynthesis